Organism: Homo sapiens
Source: HGNC, functional category of intercellular communication
Parent category: receptor

Members (2):
- CNR1, CNR2

Category: cannabinoid